Pathway: AMP biosynthesis via salvage pathway
Organism: Brucella abortus (strain 2308)

Class: Purine metabolism

Sub-pathway: AMP from ADP
Step 1 of 1: Adenylate kinase, gene adk (BAB1_1234), UniProt Q2YRT7, EC 2.7.4.3
  AMP + ATP = 2 ADP [RHEA:12973]
  Location: Cytoplasm
  Function: Catalyzes the reversible transfer of the terminal phosphate group between ATP and AMP. Plays an important role in cellular energy homeostasis and in adenine nucleotide metabolism.
  Evidence for the pathway: by sequence model

Sub-pathway: AMP from adenine
Step 1 of 1: Adenine phosphoribosyltransferase, gene apt (BAB1_1556), UniProt Q2YM57, EC 2.4.2.7
  AMP + diphosphate = 5-phospho-alpha-D-ribose 1-diphosphate + adenine [RHEA:16609]
  Location: Cytoplasm
  Evidence for the pathway: by sequence model
